Possible Homo sapiens genes, matched automatically to the figure's text: PRPS2, SOX2, NANOG, KLF4

Caption: In breast cancer cells, where metabolism reprogramming happens, oncogenes can up-regulate nucleotide de novo synthesis which produce a series of metabolites. A key metabolite of de novo synthesis, GTP, is able to generate cGMP to promote cGMP-dependent protein kinases, PKG to activate MAPK pathway, resulting in the increased stem cell signature gene expression and breast cancer lung metastasis. cGMP, cyclic guanosine monophosphate; ERK, extracellular signal-regulated kinase; GTP, guanosine-5'-triphosphate; MEK, mitogen-activated protein kinase kinase; PKG, cGMP-dependent protein kinase; PRPS2, phosphoribosylpyrophosphate synthetase 2; RAF, rapidly accelerated fibrosarcoma.
Paper: Nucleotide de novo synthesis increases breast cancer stemness and metastasis via cGMP-PKG-MAPK signaling pathway. Yajing Lv, et al. PLoS Biol. 2020 Nov;18(11):e3000872. PMC7688141, F8
Pathway figure: Nucleotide de novo synthesis increases breast cancer stemness and metastasis via cGMP-PKG-MAPK signaling pathway
